Kinetic measurements of one enzymatic reaction
Pseudomonas reinekei: 4-hydroxybenzoyl-CoA thioesterase (EC 3.1.2.23), P56653. Source: Kinetic, Raman, NMR, and site-directed mutagenesis studies of the Pseudomonas sp. strain CBS3 4-hydroxybenzoyl-CoA thioesterase active site (PMID 12220180).
  - forward direction; rate law Michaelis-Menten; recombinant; pH 7.5, 25 °C; concentration(4-Hydroxybenzoyl-pantetheine) 0.000135 to 0.0027 M, Km(4-Hydroxybenzoyl-pantetheine) 0.00027 M, kcat 0.74 s^-1

Reaction: H2O + 4-Hydroxybenzoyl-pantetheine <-> 4-Hydroxybenzoate + Pantetheine (SABIO-RK)